Complex: VPS35-VPS29-VPS26A complex
Species: Homo sapiens
Database: CORUM
Functions: protein targeting; intracellular protein transport; protein transport
Purification: coimmunoprecipitation
Reference: PMID 11102511

Subunits (3):
- VPS26A (VPS26 retromer complex component A): Vacuolar protein sorting-associated protein 26A
- VPS29 (VPS29 retromer complex component): Vacuolar protein sorting-associated protein 29
- VPS35 (VPS35 retromer complex component): Vacuolar protein sorting-associated protein 35
